MNXR94849: 35cGMP nuclear transport

Reaction: 3',5'-cyclic GMP [side 1] = 3',5'-cyclic GMP [side 2]
Mass and charge balanced. Transport between compartments.
Compounds:
- 3',5'-cyclic GMP (MNXM731192; chebi:57746), C10H11N5O7P, charge -1, SMILES NC1=NC2=C(N=CN2[C@@H]2O[C@@H]3COP(=O)([O-])O[C@H]3[C@H]2O)C(=O)N1

The same reaction in each source database:
- BiGG 35CGMPtn (35cGMP nuclear transport): 3',5'-Cyclic GMP [nucleus] = 3',5'-Cyclic GMP [cytosol]
- BiGG EX_35cgmp_e (3',5'-Cyclic GMP exchange): 3',5'-Cyclic GMP [model boundary] = 3',5'-Cyclic GMP [extracellular]
- BiGG HMR_8084 (HMR 8084): 3',5'-Cyclic GMP [Golgi] = 3',5'-Cyclic GMP [cytosol]
- Rhea 76207: 3',5'-cyclic GMP(in) = 3',5'-cyclic GMP(out)
- VMH 35CGMPtn: 3,5-cyclic GMP(1-) [cytosol] => 3,5-cyclic GMP(1-) [nucleus]
- VMH HMR_8084: 3,5-cyclic GMP(1-) [cytosol] => 3,5-cyclic GMP(1-) [Golgi]
